# UDP-alpha-D-galactose:undecaprenyl-phosphate galactose phosphotransferase
KEGG reaction R01535

## Equation
UDP-alpha-D-galactose + di-trans,poly-cis-Undecaprenyl phosphate <=> UMP + alpha-D-Galactosyl-diphosphoundecaprenol

## Compounds
* UDP-alpha-D-galactose (C00052, C15H24N2O17P2)
* UMP (C00105, C9H13N2O9P)
* alpha-D-Galactosyl-diphosphoundecaprenol (C04507, C61H102O12P2)
* di-trans,poly-cis-Undecaprenyl phosphate (C17556, C55H91O4P)

## Substrate-product pairs
* UDP-alpha-D-galactose / UMP (RC00002)
* alpha-D-Galactosyl-diphosphoundecaprenol / di-trans,poly-cis-Undecaprenyl phosphate (RC00002)

## Enzymes
* undecaprenyl-phosphate galactose phosphotransferase (EC 2.7.8.6)

## Cross-references
* RHEA: 11655
